BBOX1 (Homo sapiens): relations recorded in KEGG
The pairs below are inferred automatically from reactions and complexes. Any citations are for those, not for the pair itself.

BBOX1 catalyses a step that follows the step catalysed by ABAT [PMID 9753662]; AGXT; BCAT2; DLD; DLST; GLUD2; GOT2; IDH1 [PMID 319948, 894284, 3003502, 4436326, 5114531, 6497835 and 5 more]; IDH2 [PMID 11969, 319948, 894284, 3003502, 4436326, 5114531 and 1 more]; IDH3A; IDH3B; IDH3G; IL4I1; KYAT1 [PMID 8908429, 9753662, 10559215, 10756023]; NIT2; OAT; OGDH; OGDHL; P4HA1; P4HA2; P4HA3; PSAT1 [PMID 6497835, 9753662, 12633500, 20599753]; TAT.
BBOX1 catalyses a step that precedes the step catalysed by ALDH5A1; DHODH; OXCT2; P4HA1; P4HA2; P4HA3; SDHA; SUCLA2; SUCLG1; SUCLG2.